# Ssh2 (slingshot protein phosphatase 2)

Organism: Mus musculus
Source: PhosphoSitePlus regulatory sites

Modified sites with a known effect (2):
- S21 phosphorylation: TTSSPCAsEADSGEE | function: enzymatic activity, inhibited | process: cytoskeletal reorganization; cell motility, inhibited | PMID 22172670
- S32 phosphorylation: SGEEECRsQPRSISE | function: enzymatic activity, inhibited | process: cytoskeletal reorganization; cell motility, inhibited | PMID 22172670

Protein type: Actin-binding; EC 3.1.3.16; EC 3.1.3.48; PHOSPHATASE; Protein phosphatase, dual-specificity
UniProt: Q5SW75
